Curated chemical-gene interactions, Comparative Toxicogenomics Database
Organism: organism not stated

The compound results in decreased activity of protein:
- FLT3 (PMID 17184839)

Compound: SU 11657 (MeSH C474557)
